BioModels MODEL7743358405: Radulescu2008_NFkB_hierarchy_M_8_12_19

Publication: PMID 18854041

NFkB model M(8,12,19)
This is a model of NFkB pathway functioning from hierarchy of models of decreasing complexity, created to demonstrate application of model reduction methods proposed in
Radulescu O, Gorban A., Zinovyev A., Lilienbaum. A. Robust simplifications of multiscale models in systems biology. Manuscript submitted.
The models are provided in CellDesigner v3.5 format. The name of the model M(x,y,z) should be deciphered as following:
x - number of species y - number of reactions z - number of parameters
Simulation protocol: The model can be simulated in CellDesigner directly, or in any simulator supporting events. The simulation period should be set up in 40 hours (t=144000 sec). The 'signal' event applies signal to the pathway at the moment t=20 hours=72000 sec.
For additional information please contact Andrei.Zinovyev at curie.fr

Compartments: default; nucleus

Species
- IKBA [nucleus]: symbol s121; gene; initial 0; fixed
- sa13_degraded [default]: symbol s122; degraded; initial 0; fixed
- sa12_degraded [default]: symbol s124; degraded; initial 0; fixed
- mRNAIKBA [default]: symbol s125; rna; initial 0
- A20 [nucleus]: symbol s126; gene; initial 0; fixed
- mRNAA20 [default]: symbol s127; rna; initial 0
- A20 [default]: symbol s128; protein; initial 0
- NFKB.IKBA [default]: symbol s135; complex; initial 0.166
- sa96_degraded [default]: symbol s153; degraded; initial 0; fixed
- sa97_degraded [default]: symbol s154; degraded; initial 0; fixed
- NFkB/IkB_alpha [nucleus]: symbol s159; complex; initial 0
- IkB_alpha [default]: symbol s160; protein; initial 0
- NFKB [nucleus]: symbol s164; complex; initial 0
- IkB_alpha [nucleus]: symbol s167; protein; initial 0

Reactions
1. re44 (transcriptional activation): IKBA [nucleus] => mRNAIKBA [default]
   catalyst: NFKB [nucleus]
   rate = k26 * s164
2. re45: mRNAIKBA [default] => sa12_degraded [default]
   rate = k27 * s125
3. re46: IkB_alpha [default] => sa13_degraded [default]
   catalyst: NFKB.IKBA [default]
   inhibitor: A20 [default]
   rate = k21p1 * s160 * s135 / ((k21p2 + s160) * (k21p3 + s128))
4. re47 (translational activation): mRNAIKBA [default] => IkB_alpha [default] + mRNAIKBA [default]
   rate = k22 * s125
5. re48 (transcriptional activation): A20 [nucleus] => mRNAA20 [default]
   catalyst: NFKB [nucleus]
   rate = k19 + k20 * s164
6. re61 (translational activation): mRNAA20 [default] => A20 [default] + mRNAA20 [default]
   rate = k16 * s127
7. re68 (transport): 5 NFkB/IkB_alpha [nucleus] => NFKB.IKBA [default]
   rate = kf28 * s159 - kr28 * s135
8. re69 (heterodimer association): NFKB [nucleus] + IkB_alpha [nucleus] => NFkB/IkB_alpha [nucleus]
   rate = kf14 * s164 * s167 - kr14 * s159
9. re70: mRNAA20 [default] => sa96_degraded [default]
   rate = k17 * s127
10. re71: A20 [default] => sa97_degraded [default]
   rate = k18 * s128
11. re72 (transport): IkB_alpha [default] => 5 IkB_alpha [nucleus]
   rate = kf23 * s160 - kr23 * s167
12. re73 (transport): NFKB.IKBA [default] => 5 NFKB [nucleus]
   catalyst: IkB_alpha [default]
   inhibitor: A20 [default]
   rate = k15p1 * s135 / ((k15p2 + s160) * (k15p3 + s128))

Parameters
k1 = 0.0025; k2 = 0.000125; k3 = 2.5e-06; k4 = 0.1; k5 = 0.0015; k6 = 0.000125; k7 = 0.2; k8 = 0.1; k9 = 1; k10 = 0.1; k11 = 0.000125; k12 = 2e-05
kf13 = 18.4; kr13 = 0; kf14 = 18.4; kr14 = 0; kf15 = 0.0025; kr15 = 0; k16 = 0.5; k17 = 0.0004; k18 = 0.0003; k20 = 5e-07; k19 = 0; k21 = 0.0001
k22 = 0.5; kf23 = 0.001; kr23 = 0.0005; k27 = 0.0004; kf28 = 0.01; kr28 = 0; k26 = 5e-07; k15p1 (=kf15*k3*k9/k4/kf13) = 3.397e-09; k15p2 (=kf15/kf13) = 0.0001359; k15p3 (=k5/k4) = 0.015; k21p1 (=k3*k9/k4) = 2e-05; k21p2 (=kf15/kf13) = 0.0001359
k21p3 (=k5/k4) = 0.015